# death receptor 3
Class: catalytic receptor
Family: Tumour necrosis factor (TNF) receptor family
Genes: human TNFRSF25; mouse Tnfrsf25; rat Tnfrsf25

Ligands:
- Endogenous: TL1A [TNFSF15] (non-selective; human)

Rank order of potency: TRADD (Human)